MNXR143801: reaction in the MetaNetX namespace

Reaction: tetradecanoyl-CoA + 2 N5-formyl-N5-hydroxy-L-ornithine + L-lysine + 2 L-threonine + 11 ATP + 2 L-serine + L-arginine + L-glutamate + L-tyrosine + L-2,4-diaminobutanoate = 11 diphosphate + myristoylated ferribactin + 13 H(+) + CoA + 11 AMP + H2O
Mass and charge balanced.
Compounds:
- tetradecanoyl-CoA (MNXM1104283; chebi:57385), C35H58N7O17P3S, charge -4, SMILES CCCCCCCCCCCCCC(=O)SCCNC(=O)CCNC(=O)[C@H](O)C(C)(C)COP(=O)([O-])OP(=O)([O-])OC[C@H]1O[C@@H](N2C=NC3=C2N=CN=C3N)[C@H](O)[C@@H]1OP(=O)([O-])[O-]
- N5-formyl-N5-hydroxy-L-ornithine (MNXM12420; metacycM:CPD-12097), C6H12N2O4, charge 0, SMILES [NH3+][C@@H](CCCN(O)C=O)C(=O)[O-]
- L-lysine (MNXM1364268; chebi:32551), C6H15N2O2, charge 1, SMILES [NH3+]CCCC[C@H]([NH3+])C(=O)[O-]
- L-threonine (MNXM142; chebi:57926), C4H9NO3, charge 0, SMILES C[C@@H](O)[C@H]([NH3+])C(=O)[O-]
- ATP (MNXM3; chebi:30616), C10H12N5O13P3, charge -4, SMILES NC1=NC=NC2=C1N=CN2[C@@H]1O[C@H](COP(=O)([O-])OP(=O)([O-])OP(=O)([O-])[O-])[C@@H](O)[C@H]1O
- L-serine (MNXM737787; chebi:33384), C3H7NO3, charge 0, SMILES [NH3+][C@@H](CO)C(=O)[O-]
- L-arginine (MNXM739527; chebi:32682), C6H15N4O2, charge 1, SMILES NC(=[NH2+])NCCC[C@H]([NH3+])C(=O)[O-]
- L-glutamate (MNXM741173; chebi:29985), C5H8NO4, charge -1, SMILES [NH3+][C@@H](CCC(=O)[O-])C(=O)[O-]
- L-tyrosine (MNXM76; chebi:58315), C9H11NO3, charge 0, SMILES [NH3+][C@@H](CC1=CC=C(O)C=C1)C(=O)[O-]
- L-2,4-diaminobutanoate (MNXM840; chebi:58761), C4H11N2O2, charge 1, SMILES [NH3+]CC[C@H]([NH3+])C(=O)[O-]
- diphosphate (MNXM11; chebi:33019), HO7P2, charge -3, SMILES [H]OP(=O)([O-])OP(=O)([O-])[O-]
- myristoylated ferribactin (MNXM149116; metacycM:CPD-18044), C70H116N18O22, charge 0, SMILES CCCCCCCCCCCCCC(=O)N[C@@H](CCC(=O)NC(CC1=CC=C(O)C=C1)C1=NCC[C@@H](C(=O)N[C@@H](CO)C(=O)N[C@@H](CCCNC(N)=[NH2+])C(=O)N[C@@H](CO)C(=O)N[C@@H](CCCN(O)C=O)C(=O)N[C@H]2CCCCNC(=O)[C@H](C(C)O)NC(=O)[C@H](C(C)O)NC(=O)[C@H](CCCN(O)C=O)NC2=O)N1)C(=O)[O-]
- H(+) (MNXM1; mnx:PROTON), H, charge 1, SMILES [H+]
- CoA (MNXM727276; chebi:57287), C21H32N7O16P3S, charge -4, SMILES CC(C)(COP(=O)([O-])OP(=O)([O-])OC[C@H]1O[C@@H](N2C=NC3=C2N=CN=C3N)[C@H](O)[C@@H]1OP(=O)([O-])[O-])[C@@H](O)C(=O)NCCC(=O)NCCS
- AMP (MNXM728294; chebi:456215), C10H12N5O7P, charge -2, SMILES NC1=NC=NC2=C1N=CN2[C@@H]1O[C@H](COP(=O)([O-])[O-])[C@@H](O)[C@H]1O
- H2O (WATER; mnx:WATER), H2O, charge 0, SMILES [H]O[H]
EC numbers: 6.3.2

The same reaction in each source database:
- MetaCyc RXN-11126: L-glutamate + L-tyrosine + L-2,4-diaminobutanoate + 2 L-serine + L-arginine + 2 N5-formyl-N5-hydroxy-L-ornithine + L-lysine + 2 L-threonine + myristoyl-CoA + 11 ATP => myristoylated ferribactin + coenzyme A + H2O + 11 AMP + 11 diphosphate + 13 H+
